LSM12 (SGD:S000001163)
Organism: Saccharomyces cerevisiae S288C
Type: Gene Ontology causal activity model

Annotated activities:
- LSM12 has RNA binding [sequence similarity: PMID 15225602]
- LSM12 acts in RNA metabolic process [physical interaction: PMID 16702403]
Other statements:
- LSM12 (located in cytoplasm) [high throughput direct assay: PMID 22842922]
- LSM12 (located in cytoplasmic stress granule) [direct assay: PMID 20368989]
- LSM12 (located in cytoplasmic stress granule) [high throughput direct assay: PMID 26777405]
- LSM12 (located in nucleus) [high throughput direct assay: PMID 14562095]